GPCR_Pancreatic (part 2 of 2)
Organism: Homo sapiens
SIGNOR pathway: SIGNOR-GPCR_PC

Causal relations, from stimulus to outcome:
- CCKBR up-regulates the activity of GNAO1 by binding.
  Evidence (PMID 31160049; Homo sapiens, HEK-293A cell; GPCR-Ga dataset): Here we systematically quantified ligand-induced interactions between 148 GPCRs and all 11 unique G alpha subunit C-termini. For each receptor, we probed chimeric G alpha subunit activation via a transforming growth factor-alpha (TGF alpha) shedding response in HEK293 cells lacking endogenous Gq/11- and G12/13- signaling.   We defined positive coupling if any member of the subfamily scored LogRAi ≥ -1 and negative coupling if all of the members scored LogRAi < -1 (Figure 3A-B). ROC analysis gives AUC = 0.78 (Figure S4A) when considering high-confidence known coupling data and suggested a threshold of LogRAi ≥ -1.0 for defining true couplings.   The score associated to this interaction has a LogRAi ≥ -1.0.
  Evidence (PMID 37742189; Homo sapiens, HEK-293A cell; Subtype(s): GoA; Source: Martemyanov; Cell line: HEK293T (Martemyanov); % of 1' G protein subtype (GproteinDb merged): 34%): Here, we quantitatively measure the enzymatic activity of GPCRs in living cells and reveal the G protein selectivity of 124 GPCRs with the exact rank order of their G protein preference. Using this information, we establish a classification of GPCRs by functional selectivity, discover the existence of a G12/13-coupled receptor, G15-coupled receptors, and a variety of subclasses for Gi/o-, Gq-, and Gs-coupled receptors, culminating in development of the predictive algorithm of G protein selectivity.
- CCKBR up-regulates the activity of GNA13 by binding.
  Evidence (PMID 37742189; Homo sapiens, HEK-293A cell; Subtype(s): G13; Source: Martemyanov; Cell line: HEK293T (Martemyanov); % of 1' G protein subtype (GproteinDb merged): 12%): Here, we quantitatively measure the enzymatic activity of GPCRs in living cells and reveal the G protein selectivity of 124 GPCRs with the exact rank order of their G protein preference. Using this information, we establish a classification of GPCRs by functional selectivity, discover the existence of a G12/13-coupled receptor, G15-coupled receptors, and a variety of subclasses for Gi/o-, Gq-, and Gs-coupled receptors, culminating in development of the predictive algorithm of G protein selectivity.
- CCKBR up-regulates the activity of GNA14 by binding.
  Evidence (PMID 31160049; Homo sapiens, HEK-293A cell; GPCR-Ga dataset): Here we systematically quantified ligand-induced interactions between 148 GPCRs and all 11 unique G alpha subunit C-termini. For each receptor, we probed chimeric G alpha subunit activation via a transforming growth factor-alpha (TGF alpha) shedding response in HEK293 cells lacking endogenous Gq/11- and G12/13- signaling.   We defined positive coupling if any member of the subfamily scored LogRAi ≥ -1 and negative coupling if all of the members scored LogRAi < -1 (Figure 3A-B). ROC analysis gives AUC = 0.78 (Figure S4A) when considering high-confidence known coupling data and suggested a threshold of LogRAi ≥ -1.0 for defining true couplings.   The score associated to this interaction has a LogRAi ≥ -1.0.
- CCKBR up-regulates the activity of GNAI3 by binding.
  Evidence (PMID 31160049; Homo sapiens, HEK-293A cell; GPCR-Ga dataset): Here we systematically quantified ligand-induced interactions between 148 GPCRs and all 11 unique G alpha subunit C-termini. For each receptor, we probed chimeric G alpha subunit activation via a transforming growth factor-alpha (TGF alpha) shedding response in HEK293 cells lacking endogenous Gq/11- and G12/13- signaling.   We defined positive coupling if any member of the subfamily scored LogRAi ≥ -1 and negative coupling if all of the members scored LogRAi < -1 (Figure 3A-B). ROC analysis gives AUC = 0.78 (Figure S4A) when considering high-confidence known coupling data and suggested a threshold of LogRAi ≥ -1.0 for defining true couplings.   The score associated to this interaction has a LogRAi ≥ -1.0.
- CCKBR up-regulates the activity of GNAI1 by binding.
  Evidence (PMID 31160049; Homo sapiens, HEK-293A cell; GPCR-Ga dataset): Here we systematically quantified ligand-induced interactions between 148 GPCRs and all 11 unique G alpha subunit C-termini. For each receptor, we probed chimeric G alpha subunit activation via a transforming growth factor-alpha (TGF alpha) shedding response in HEK293 cells lacking endogenous Gq/11- and G12/13- signaling.   We defined positive coupling if any member of the subfamily scored LogRAi ≥ -1 and negative coupling if all of the members scored LogRAi < -1 (Figure 3A-B). ROC analysis gives AUC = 0.78 (Figure S4A) when considering high-confidence known coupling data and suggested a threshold of LogRAi ≥ -1.0 for defining true couplings.   The score associated to this interaction has a LogRAi ≥ -1.0.
- CCKBR up-regulates the activity of GNAQ by binding.
  Evidence (PMID 31160049; Homo sapiens, HEK-293A cell; GPCR-Ga dataset): Here we systematically quantified ligand-induced interactions between 148 GPCRs and all 11 unique G alpha subunit C-termini. For each receptor, we probed chimeric G alpha subunit activation via a transforming growth factor-alpha (TGF alpha) shedding response in HEK293 cells lacking endogenous Gq/11- and G12/13- signaling.   We defined positive coupling if any member of the subfamily scored LogRAi ≥ -1 and negative coupling if all of the members scored LogRAi < -1 (Figure 3A-B). ROC analysis gives AUC = 0.78 (Figure S4A) when considering high-confidence known coupling data and suggested a threshold of LogRAi ≥ -1.0 for defining true couplings.   The score associated to this interaction has a LogRAi ≥ -1.0.
  Evidence (PMID 37742189; Homo sapiens, HEK-293A cell; Subtype(s): Gq; Source: Martemyanov; Cell line: HEK293T (Martemyanov); % of 1' G protein subtype (GproteinDb merged): 100%): Here, we quantitatively measure the enzymatic activity of GPCRs in living cells and reveal the G protein selectivity of 124 GPCRs with the exact rank order of their G protein preference. Using this information, we establish a classification of GPCRs by functional selectivity, discover the existence of a G12/13-coupled receptor, G15-coupled receptors, and a variety of subclasses for Gi/o-, Gq-, and Gs-coupled receptors, culminating in development of the predictive algorithm of G protein selectivity.
- CCKBR up-regulates the activity of GNAL by binding.
  Evidence (PMID 31160049; Homo sapiens, HEK-293A cell; GPCR-Ga dataset): Here we systematically quantified ligand-induced interactions between 148 GPCRs and all 11 unique G alpha subunit C-termini. For each receptor, we probed chimeric G alpha subunit activation via a transforming growth factor-alpha (TGF alpha) shedding response in HEK293 cells lacking endogenous Gq/11- and G12/13- signaling.   We defined positive coupling if any member of the subfamily scored LogRAi ≥ -1 and negative coupling if all of the members scored LogRAi < -1 (Figure 3A-B). ROC analysis gives AUC = 0.78 (Figure S4A) when considering high-confidence known coupling data and suggested a threshold of LogRAi ≥ -1.0 for defining true couplings.   The score associated to this interaction has a LogRAi ≥ -1.0.
- CCKBR up-regulates the activity of GNAS by binding.
  Evidence (PMID 31160049; Homo sapiens; GPCR-Ga dataset): Here we systematically quantified ligand-induced interactions between 148 GPCRs and all 11 unique G alpha subunit C-termini. For each receptor, we probed chimeric G alpha subunit activation via a transforming growth factor-alpha (TGF alpha) shedding response in HEK293 cells lacking endogenous Gq/11- and G12/13- signaling.   We defined positive coupling if any member of the subfamily scored LogRAi ≥ -1 and negative coupling if all of the members scored LogRAi < -1 (Figure 3A-B). ROC analysis gives AUC = 0.78 (Figure S4A) when considering high-confidence known coupling data and suggested a threshold of LogRAi ≥ -1.0 for defining true couplings.   The score associated to this interaction has a LogRAi ≥ -1.0.
- hsa-miR-150-3p (microRNA) represses the expression of CXCR4 by post transcriptional regulation.
  Evidence (PMID 26622579; Homo sapiens, CAPAN-2 cell): These results suggested that miRNA-150 may negatively regulate the expression of CXCR4 by directly targeting the 3′UTR of CXCR4 mRNA.
- GNA14 (Guanine nucleotide-binding protein subunit alpha-14) up-regulates the activity of PLCB1 by binding.
  Evidence (PMID 1334487; Chlorocebus aethiops, COS-7 cell): This suggests that both Gal4 and Gal6 can activate PLC b1.
- GNAI3 (Guanine nucleotide-binding protein G(i) subunit alpha-3) down-regulates the activity of ADCY1 by binding.
  Evidence (PMID 19703466; Homo sapiens): Adenylate cyclase is regulated by stimulatory hormones through Gs(alpha s beta gamma) and inhibitory hormones through Gi(alpha i beta gamma)
- GNAI3 down-regulates ADCY1 by binding.
  Evidence (PMID 8327893; Homo sapiens): Concentration-dependent inhibition of adenylyl cyclases by purified Gi alpha subunits is described. Activated Gi alpha but not G(o) alpha was effective, and myristoylation of Gi alpha was required
- GNAO1 (Guanine nucleotide-binding protein G(o) subunit alpha) down-regulates HES1.
  Evidence (PMID 39580518; Homo sapiens, GSC cell line): GNAO1 overexpression enhances GSC differentiation by downregulating neural progenitor gene HES1
- GNAO1 down-regulates CREB1 (indirect).
  Evidence (PMID 39580518; Homo sapiens, GSC cell line): These data demonstrate that GNAO1 overexpression decreases CREB protein expression
- GNAZ (Guanine nucleotide-binding protein G(z) subunit alpha) down-regulates the activity of ADCY1 by binding.
  Evidence (PMID 7829508; Spodoptera frugiperda, SF-9 cell): Activated a z inhibits the activity of type I and type V adenylyl cyclases.
- GNA15 (Guanine nucleotide-binding protein subunit alpha-15) up-regulates the activity of PLCB1 by binding.
  Evidence (PMID 1334487; Chlorocebus aethiops, COS-7 cell): This suggests that both Gal4 and Gal6 can activate PLC b1.
- GNAL (Guanine nucleotide-binding protein G(olf) subunit alpha) up-regulates the activity of ADCY1 by binding.
  Evidence (PMID 21303898; Homo sapiens, dopaminergic neuron): D1-class dopamine receptors (D1 and D5) activate the G s/olf family of G proteins to stimulate cAMP produc tion by AC and are found exclusively postsynaptically on dopamine-receptive cells, such as GABA-ergic medium spiny neurons (MSNs) in the striatum.
- GNAQ (Guanine nucleotide-binding protein G(q) subunit alpha) up-regulates PLCB1 by binding.
  Evidence (PMID 8245028; Homo sapiens): The beta- but not the gamma- and delta-type isozymes of inositol phospholipid-specific phospholipase c (plc) are activated by g protein alpha q and beta gamma subunits.
- GNAQ up-regulates RHOA by binding.
  Evidence (PMID 17606614; Homo sapiens): Recently, the dbl-family guanine nucleotide exchange factor (gef) p63rhogef/geft has been described as a novel mediator of galpha(q/11) signaling to rhoa based on its ability to synergize with galpha(q/11) resulting in enhanced rhoa signaling in cells.
- CXCR4 (C-X-C chemokine receptor type 4) up-regulates the activity of GNAI3 by binding.
  Evidence (PMID 33073183; Homo sapiens, HEK-293 cell): Using this model, we have reported that CXCL12 activates Gi1, Gi2, or Gi3 heterotrimeric G proteins in a concentration-dependent manner
- CXCR4 up-regulates the activity of GNAI1 by binding.
  Evidence (PMID 33073183; Homo sapiens, HEK-293 cell): Using this model, we have reported that CXCL12 activates Gi1, Gi2, or Gi3 heterotrimeric G proteins in a concentration-dependent manner
  Evidence (PMID 35302493; Homo sapiens, HEK-293A cell; Subtype(s): Gi1; Source: Bouvier; Cell line: HEK293T (Bouvier); % of 1' G protein subtype (GproteinDb merged): 97%): This study describes the development and validation of a genetically encoded ebBRET-based biosensor platform allowing live-cell mapping of GPCR-G protein coupling preferences covering 12 heterotrimeric G proteins. Profiling of 100 therapeutically relevant human GPCRs resulted in 1500 pathway-specific concentration-response curves and revealed a great diversity of coupling profiles ranging from exquisite selectivity to broad promiscuity.In our dataset, which is the first using unmodified GPCRs and Gα proteins (except for Gs), 29% of the receptors coupled to only one family, whereas others displayed more promiscuity by coupling to 2, 3, or 4 families (36%, 25%, and 10%, respectively).
- CXCR4 up-regulates the activity of GNAO1 by binding.
  Evidence (PMID 37742189; Homo sapiens, HEK-293A cell; Subtype(s): GoA, GoB; Source: Bouvier, Martemyanov; Cell line: HEK293T (Bouvier, Martemyanov); % of 1' G protein subtype (GproteinDb merged): 96%): Here, we quantitatively measure the enzymatic activity of GPCRs in living cells and reveal the G protein selectivity of 124 GPCRs with the exact rank order of their G protein preference. Using this information, we establish a classification of GPCRs by functional selectivity, discover the existence of a G12/13-coupled receptor, G15-coupled receptors, and a variety of subclasses for Gi/o-, Gq-, and Gs-coupled receptors, culminating in development of the predictive algorithm of G protein selectivity.
  Evidence (PMID 35302493; Homo sapiens, HEK-293A cell; Subtype(s): GoA, GoB; Source: Bouvier, Martemyanov; Cell line: HEK293T (Bouvier, Martemyanov); % of 1' G protein subtype (GproteinDb merged): 96%): This study describes the development and validation of a genetically encoded ebBRET-based biosensor platform allowing live-cell mapping of GPCR-G protein coupling preferences covering 12 heterotrimeric G proteins. Profiling of 100 therapeutically relevant human GPCRs resulted in 1500 pathway-specific concentration-response curves and revealed a great diversity of coupling profiles ranging from exquisite selectivity to broad promiscuity.In our dataset, which is the first using unmodified GPCRs and Gα proteins (except for Gs), 29% of the receptors coupled to only one family, whereas others displayed more promiscuity by coupling to 2, 3, or 4 families (36%, 25%, and 10%, respectively).
- CXCR4 up-regulates the activity of GNAZ by binding.
  Evidence (PMID 35302493; Homo sapiens, HEK-293A cell; Subtype(s): Gz; Source: Bouvier; Cell line: HEK293T (Bouvier); % of 1' G protein subtype (GproteinDb merged): 88%): This study describes the development and validation of a genetically encoded ebBRET-based biosensor platform allowing live-cell mapping of GPCR-G protein coupling preferences covering 12 heterotrimeric G proteins. Profiling of 100 therapeutically relevant human GPCRs resulted in 1500 pathway-specific concentration-response curves and revealed a great diversity of coupling profiles ranging from exquisite selectivity to broad promiscuity.In our dataset, which is the first using unmodified GPCRs and Gα proteins (except for Gs), 29% of the receptors coupled to only one family, whereas others displayed more promiscuity by coupling to 2, 3, or 4 families (36%, 25%, and 10%, respectively).
- CXCR4 up-regulates the activity of GNA15 by binding.
  Evidence (PMID 37742189; Homo sapiens, HEK-293A cell; Subtype(s): G15; Source: Martemyanov; Cell line: HEK293T (Martemyanov); % of 1' G protein subtype (GproteinDb merged): 4%): Here, we quantitatively measure the enzymatic activity of GPCRs in living cells and reveal the G protein selectivity of 124 GPCRs with the exact rank order of their G protein preference. Using this information, we establish a classification of GPCRs by functional selectivity, discover the existence of a G12/13-coupled receptor, G15-coupled receptors, and a variety of subclasses for Gi/o-, Gq-, and Gs-coupled receptors, culminating in development of the predictive algorithm of G protein selectivity.
- GNAS (Guanine nucleotide-binding protein G(s) subunit alpha isoforms short) up-regulates the quantity of 3',5'-cyclic AMP (small molecule) (indirect).
  Evidence (PMID 12145344; Homo sapiens): HETEROTRIMERIC G PROTEINS are essential for cell signaling throughout the body. The stimulatory G protein, Gs, couples activation of a host of different transmembrane receptors to adenylyl cyclase stimulation, leading to intracellular generation of cAMP
- GNAS up-regulates the activity of PLCB1 by binding.
  Evidence (PMID 8245028; Homo sapiens): The beta- but not the gamma- and delta-type isozymes of inositol phospholipid-specific phospholipase c (plc) are activated by g protein alpha q and beta gamma subunits.
- GNAS up-regulates the activity of ADCY1 by binding.
  Evidence (PMID 17652154; Homo sapiens): Because adenylyl cyclases are directly activated by G(s)alpha and the carboxyl termini of the various Galpha proteins determine their receptor coupling specificity, we proposed a set of chimeric G(s)alpha where the COOH-terminal five amino acids are replaced by those of other Galpha proteins and used these to dissect the potential Galpha linked to a given GPCR
- GNAI1 (Guanine nucleotide-binding protein G(i) subunit alpha-1) down-regulates Metastasis (phenotype).
  Evidence (PMID 23691483; Homo sapiens, SNU-387 cell): GNAI1 can signifi cantly inhibit the migration and metastasis of HCC cells.
- GNAI1 down-regulates the activity of ADCY1 by binding.
  Evidence (PMID 19703466; Homo sapiens): GTP-bound, active WT Gαi1 acts to inhibit AC, resulting in a decreased concentration of intracellular cAMP.
  Evidence (PMID 15922020; Homo sapiens): Activation of receptors coupled to inhibitory G proteins (Galpha i/o) has opposing consequences for cyclic AMP accumulation and the activity of cyclic AMP-dependent protein kinase, depending on the duration of stimulation. Acute activation inhibits the activity of adenylate cyclase, thereby attenuating cyclic AMP accumulation; in contrast, persistent activation of Galpha i/o-coupled receptors produces a paradoxical enhancement of adenylate cyclase activity, thus increasing cyclic AMP accumulation when the action of the inhibitory receptor is terminated.
- GNAI1 down-regulates 3',5'-cyclic AMP (small molecule) (indirect).
  Evidence (PMID 23994464; Homo sapiens): The G alpha I subunit inhibits adenylyl cyclase activity and therefore reduces cytoplasmic cAMP levels
- GNA12 (Guanine nucleotide-binding protein subunit alpha-12) up-regulates RHOA by binding.
  Evidence (PMID 23450633; Homo sapiens): Ga12/13 recruitment of rho-gefs causes rhoa activation and f-actin assembly, which promotes lats1/lat2 inactivation by an unknown, but myosin-independent mechanism.
- GNA13 (Guanine nucleotide-binding protein subunit alpha-13) down-regulates the activity of ERK1/2 (protein family) by phosphorylation (indirect).
  Evidence (PMID 37392861; Homo sapiens, U-118MG cell): Western blots revealed that GNA13 knockdown and overexpression upregulated and inhibited the phosphorylation of ERKs, respectively. Moreover, GNA13 was the upstream of ERKs signaling to regulating ERKs phosphorylation level
- GNA13 up-regulates RHOA by binding.
  Evidence (PMID 23450633; Homo sapiens): Ga12/13 recruitment of rho-gefs causes rhoa activation and f-actin assembly, which promotes lats1/lat2 inactivation by an unknown, but myosin-independent mechanism.
- 3',5'-cyclic AMP (small molecule) up-regulates PRKACA by chemical activation.
  Evidence (PMID 22863277; Homo sapiens, HEK-293 cell): The cAMP signaling cascade can activate protein kinase a (PKA)
  Evidence (PMID 16293724; Homo sapiens): Pge2 receptors are coupled to the G protein Gs, which causes accumulation of cyclic adenosine monophosphate (cAMP) and activates protein kinase a (PKA), we confirmed that PGE2 treatment or transfection of cells with the active catalytic subunit of PKA also stimulated the activity of a cAMP-responsive-element driven reporter gene (CRE-luc).
- CREB1 (Cyclic AMP-responsive element-binding protein 1) increases the expression of HES1 by transcriptional regulation (indirect).
  Evidence (PMID 14614508; Mus musculus, liver): HES-1 is a direct CREB target in vivo.
- CREB1 up-regulates Proliferation (phenotype) (indirect).
  Evidence (PMID 20660310; Mus musculus, lung): Beta-catenin/CBP-driven transcription is critical for maintenance of an undifferentiated/proliferative state
- CREB1 up-regulates Survival (phenotype) (indirect).
  Evidence (PMID 20660310; Homo sapiens): beta-catenin/CBP-driven transcription is critical for maintenance of an undifferentiated/proliferative state
- ADCY1 (Adenylate cyclase type 1) up-regulates 3',5'-cyclic AMP (small molecule) by chemical modification.
  Evidence (PMID 17251915; Homo sapiens): Typically Gas stimulates adenylyl cyclase and increases levels of cyclic amp (camp), whereas galfai inhibits adenylyl cyclase and lowers camp levels, and members of the galfaq family bind to and activate phospholipase c (plc), which cleaves phosphatidylinositol bisphosphate (pip2) into diacylglycerol and inositol triphosphate (ip3). The gbeta subunits and ggamma subunits function as a dimer to activate many molecules, including phospholipases, ion channels and lipid kinases.
  Evidence (PMID 22863277; Homo sapiens): To further explore the role of camp signaling in the hippo pathway, we treated cells with forskolin, an activator of adenylyl cyclase that results in cAMP production.
- ADCY1 up-regulates the quantity of 3',5'-cyclic AMP (small molecule) by chemical modification.
  Evidence (PMID 15385642; Homo sapiens): Adenylyl cyclases (AC), a family of enzymes that catalyze the synthesis of cyclic AMP, are critical regulators of cellular functions.
- ADCY1 up-regulates the activity of PRKACA (indirect).
  Evidence (PMID 27065076; Homo sapiens): Adenylate cyclases (AC) produce cAMP from adenosin-tri-phosphate (ATP). High levels of cytosolic cAMP lead to activation of protein kinase A (PKA)
- PLCB1 (1-phosphatidylinositol 4,5-bisphosphate phosphodiesterase beta-1) up-regulates the quantity of 1,2-diacyl-sn-glycerol (small molecule) by chemical modification.
  Evidence (PMID 23880553; in vitro): Phospholipase C (PLC) enzymes convert phosphatidylinositol-4,5-bisphosphate into the second messengers diacylglycerol and inositol-1,4,5-triphosphate.
- ERK1/2 (protein family: MAPK3, MAPK1) up-regulates the activity of PLCB1 by phosphorylation.
  Evidence (PMID 11287604; in vitro; inferred from 70% family members): Plc beta1 could be efficiently phosphorylated by activated mitogen-activated protein kinase but not by pka. The erk phosphorylation site was mapped to serine 982
- ERK1/2 (protein family) up-regulates the activity of RHOA by phosphorylation at Ser88 (LMCFSIDsPDSLENI), Thr100 (ENIPEKWtPEVKHFC).
  Evidence (PMID 26816343; Chlorocebus aethiops, COS-7 cell): We have recently reported that Rac1 is phosphorylated on threonine 108 (108T) by extracellular signal-regulated kinases (ERK) in response to epidermal growth factor (EGF) stimulation. Here, we provide evidence that RhoA is phosphorylated by ERK on 88S and 100T in response to EGF stimulation.
- ERK1/2 (protein family) up-regulates Survival (phenotype) (indirect).
  Evidence (PMID 15526160; Homo sapiens, mast cell): Numerous studies have implicated the critical importance of the Ras/Erk pathway in cell division and survival
  Evidence (PMID 11602185; Homo sapiens, monocyte, skeletal muscle): The GM-CSF promoted cell survival and proliferation correlated with MEK-1 dependent ERK1/2, Elk-1 and CREB phosphorylation and Egr-1, c-Fos expression as well as with increased STAT-5, AP-1, c-Myb and NF-kappaB DNA-binding.
- ERK1/2 (protein family) up-regulates Proliferation (phenotype) (indirect).
  Evidence (PMID 11602185; Homo sapiens, monocyte, skeletal muscle): The GM-CSF promoted cell survival and proliferation correlated with MEK-1 dependent ERK1/2, Elk-1 and CREB phosphorylation and Egr-1, c-Fos expression as well as with increased STAT-5, AP-1, c-Myb and NF-kappaB DNA-binding.
  Evidence (PMID 24743741; Homo sapiens): Activation of PDGFRα stimulates proliferation of PDGFRα(+) cells through PI3K-Akt and MEK2-MAPK signaling pathways, and aberrant accumulation of PDGFRα(+) cells was conspicuous in muscles of patients with both genetic and non-genetic muscle diseases.
  Evidence (PMID 20219869; Mus musculus): Furthermore, stimulation of myoblasts with CCL2, CCL3, or CCL4 was sufficient to induce phosphorylation and activation of ERK1/2. This outcome may be functionally important because ERK1/2 activation is a component of the pathway through which many mitogenic growth factors can stimulate cell proliferation.
  Evidence (PMID 19819937; Homo sapiens): In addition to the JAK2–STAT5 pathway, the Ras GTPase–extracellular signal-regulated kinase (Ras–ERK) pathway has also been implicated in signaling of IL-5 and is important for IL-5-dependent cell survival, proliferation and differentiation of eosinophils.
  Evidence (PMID 20219869; Homo sapiens, skeletal muscle): ERK1/2 activation is a component of the pathway through which many mitogenic growth factors can stimulate cell proliferation
- 1,2-diacyl-sn-glycerol (small molecule) up-regulates PRKCA by binding.
  Evidence (PMID 14967450; Homo sapiens; PKCs (PRKCA, PRKCB and PRKCG) are activated by calcium and diacylglycerol (DAG) in the presence of phosphatidylserine.): The molecular requirements for diacylglycerol (dag) and calcium (ca2+) to promote pkc membrane translocation, the hallmark of pkc activation, have been clarified.
  Evidence (PMID 12954613; Homo sapiens; PKCs (PRKCA, PRKCB and PRKCG) are activated by calcium and diacylglycerol (DAG) in the presence of phosphatidylserine.): C1a domain is critical for the dag-induced activation of pkcalfa.Furthermore, calcium and diacylglycerol activate protein kinase c, resulting in the phosphorylation of a large variety of substrates.
  Evidence (PMID 23630338; Homo sapiens; PKCs (PRKCA, PRKCB and PRKCG) are activated by calcium and diacylglycerol (DAG) in the presence of phosphatidylserine.): C1a domain is critical for the dag-induced activation of pkcalfa.Furthermore, calcium and diacylglycerol activate protein kinase c, resulting in the phosphorylation of a large variety of substrates.
- 1,2-diacyl-sn-glycerol (small molecule) up-regulates PRKCA by chemical activation.
  Evidence (PMID 18593525; Homo sapiens): The increases in the membrane levels of nacholeate itself and of dag induce a translocation and overexpression of protein kinase c (pkc) and subsequent reductions of cyclin d, cyclin-dependent kinases 4 and 6 (cdks 4 and 6), hypophosphorylation of the retinoblastoma protein, inhibition of e2f1 and knockdown of dihydrofolate reductase (dhfr) impairing dna synthesis.
- 1,2-diacyl-sn-glycerol (small molecule) up-regulates the activity of PRKCA by binding.
  Evidence (PMID 12629049; Homo sapiens): Activation of PKC depends on the availability of DAG,a signaling lipid that is tightly and dynamically regulated.
- PRKACA (cAMP-dependent protein kinase catalytic subunit alpha) down-regulates the activity of GNA13 by phosphorylation at Thr203 (ILLARRPtKGIHEYD).
  Evidence (PMID 12399457; Chlorocebus aethiops): PKA directly phosphorylates Galpha(13). Galpha(13)-T203A mutant (in COS-7 cells) could not be phosphorylated by PKA. PKA blocks Rho activation by phosphorylation of Galpha(13) Thr(203).
- PRKACA down-regulates the activity of RHOA by phosphorylation at Ser188 (ARRGKKKsGCLVL).
  Evidence (PMID 12654918; Mus musculus): PKA phosphorylates RhoA on Ser188. the addition of a negative charge to Ser188 is sufficient to diminish both RhoA activation and activity within the context of a cell.
- PRKACA up-regulates the activity of CREB1 by phosphorylation at Ser119 (EILSRRPsYRKILND).
  Evidence (PMID 8336722; Rattus norvegicus, PC-12 cell): The degree of CREB phosphorylation, assessed with antiserum specific for CREB phosphorylated at Ser-133, correlated with the amount of PKA liberated. The time course of phosphorylation closely paralleled the nuclear entry of the catalytic subun
  Evidence (PMID 15568017; Mus musculus, embryonic cell line): Using a combination of in vitro explant assays, mutant analysis and gene delivery into mouse embryos cultured ex vivo, we demonstrate that adenylyl cyclase signalling via PKA and its target transcription factor CREB are required for WNT-directed myogenic gene expression.
  Evidence (PMID 21902831; Homo sapiens, skeletal muscle): Phosphorylation of CREB by PKA allows it to initiate the transcription of genes that contain a CRE element, two of which are PAX3 and MYF5.
  Evidence (PMID 15568017; Mus musculus, myotome): We demonstrate that adenylyl cyclase signalling via PKA and its target transcription factor CREB are required for Wnt-directed myogenic gene expression.
- PRKCA (Protein kinase C alpha type) up-regulates GNAZ by phosphorylation at Ser27 (DRHLRSEsQRQRREI), Ser16 (EKEAARRsRRIDRHL).
  Evidence (PMID 9166747; Homo sapiens, kidney): Functional role of amino-terminal serine16 and serine27 of g alphaz in receptor and effector coupling.
- PRKCA down-regulates the activity of HES1 by phosphorylation at Ser38 (ASEHRKSsKPIMEKR), Ser37 (TASEHRKsSKPIMEK).
  Evidence (PMID 9389649; in vitro): Endogenous HES-1 DNA-binding activity is post-translationally inhibited during NGF signaling in vivo, and phosphorylation of PKC consensus sites in the HES-1 DNA-binding domain inhibits DNA binding by purified HES-1 in vitro.
- PRKCA acts, with unknown effect, on PLCB1 by phosphorylation at Ser887 (HSQPAPGsVKAPAKT).
  Evidence (PMID 11278470; Mus musculus, 3T3-Swiss albino cell): . Two-dimensional phosphopeptide mapping and site-directed mutagenesis demonstrated that PKC promoted phosphorylation of PLC beta1 at serine 887 in the nucleus of IGF-I-treated cells. Overexpression of either a PLC beta1 mutant in which the PKC phosphorylation site Ser(887) was replaced by alanine, or a dominant-negative PKC alpha, resulted in a sustained activation of nuclear PLC following IGF-I stimulation.
- PRKCA up-regulates Proliferation (phenotype) (indirect).
  Evidence (PMID 15730925; Homo sapiens, Hep-G2 cell): PKC-alpha asODN (antisense oligonucleotides) could inhibit the growth and proliferation of HepG2 and induce its apoptosis by blocking the cell signal transduction related to PKC-alpha in vitro, and may be potentially used in the prevention and management of recurrent and metastatic HCC.
- PRKCA up-regulates PRKCA by phosphorylation at Thr638 (TRGQPVLtPPDQLVI), Ser657 (QSDFEGFsYVNPQFV).
  Evidence (PMID 15277524; Homo sapiens): Pkc is frequently autophosphorylated on two c-terminal sites, the turn motif (thr- 638 in human pkc) and the hydrophobic site (ser-657 in human pkc). Thus, it is becoming clear that autophosphorylation of pkc can be a regulated event and that it has significant impact on pkc function

Genes: ADCY1, CCK, CCKAR, CCKBR, CREB1, CXCR4, GNA12, GNA13, GNA14, GNA15, GNAI1, GNAI3, GNAL, GNAO1, GNAQ, GNAS, GNAZ, GRP, GRPR, HES1, MAPK1, MAPK3, PLCB1, PRKACA, PRKCA, RHOA